Kakkonto extract (JP18)
KEGG drug D06698
Also called: Kakkonto

Properties
* Component: Pueraria root, Ephedra herb, Jujube, Peony root, Glycyrrhiza, Ginger, (Cinnamon bark | Cinnamon branch)

Efficacy
* Anti-inflammatory, Antipyretic, Antispasmodic, Antitussive, Expectorant, Sweating

Classification
* Therapeutic category of drugs in Japan > 5  Crude drugs and Chinese medicine formulations > 52  Traditional Chinese medicines > 520  Traditional Chinese medicines > 5200  Traditional Chinese medicines
* Classification of Japanese OTC drugs > Agents for nervous and sensory systems > 01 Cold remedy (oral use)
* Classification of Japanese OTC drugs > Agents for nervous and sensory systems > 08 Other drugs for nervous and sensory organs
* Classification of Japanese OTC drugs > Kampo preparations > 78 Kampo formulas (210 formulas)
* Risk category of Japanese OTC drugs > Second-class OTC drugs > TCM formulas > Kakkonto extract
* Traditional Chinese Medicine in Japan > Formulas > Diaphoretic formulas > Diaphoretic dformulas pungent in flavor and warm in property
* Drugs listed in the Japanese Pharmacopoeia > Crude drugs

Comment
* Therapeutic category: 5200
* Product: D06698<JP>

Cross-references
* PubChem: 47208349
